Curated chemical-gene interactions, Comparative Toxicogenomics Database
Organism: Acyrthosiphon pisum

Effects on cell and tissue processes:
- the compound analog results in increased response to insecticide, in Body Regions (PMID 32711767)
- [the compound analog results in increased response to insecticide] which results in increased susceptibility to acetamiprid, in Body Regions (PMID 32711767)
- [the compound analog results in increased response to insecticide] which results in increased susceptibility to Chlorpyrifos, in Body Regions (PMID 32711767)
- [the compound analog results in increased response to insecticide] which results in increased susceptibility to clothianidin, in Body Regions (PMID 32711767)
- [the compound analog results in increased response to insecticide] which results in increased susceptibility to decamethrin, in Body Regions (PMID 32711767)
- [the compound analog results in increased response to insecticide] which results in increased susceptibility to fipronil, in Body Regions (PMID 32711767)
- [the compound analog results in increased response to insecticide] which results in increased susceptibility to imidacloprid, in Body Regions (PMID 32711767)
- [the compound analog results in increased response to insecticide] which results in increased susceptibility to Thiamethoxam, in Body Regions (PMID 32711767)

Compound: LMA 10203 (MeSH C573733)
